Triadimenol: biotransformation pathway (enviPath, EAWAG-SOIL)

Metabolite formation in all four soils was generally low, with no metabolites formed at >5% at any sampling time. The metabolite formed in the highest amount was M01, formed at a maximum of 3.88% AR at 14 DAT. Note that M01 was identified as triadimefon, a triazole fungicide closely related to triadimenol. Whilst levels were still increasing at the end of the study in some of the soils, a pragmatic view has been taken that the levels were very low, and that M01 does not need to be included in a groundwater assessment. Three other metabolites were identified, M02, M03 and M07. As with M01, the se metabolites were all observed to be increasing in concentration towards the end of the study, but the pragmatic approach taken towards M01 also applies to these metabolites with respect to groundwater assessment. It was noted in study that the ratio of triadimenol isomers A:B declined gradually in soils with the greatest ability to degrade total triadimenol most quickly; in soils with the least ability to degrade total triadimenol, the isomer ratio remained virtually unchanged over time. The A isomer is most biologically active (production batches at the time of writing this DAR have an A:B isomer ratio of 80:20), and thus it is considered that potentially faster decline of A is of no practical concern in terms of environmental exposure and risk assessment. There was no detailed route of degradation information provided on triadimenol labelled in the triazole ring position. The notifier made reference to a lysimeter study where both triazole-labelled triadimenol and triadimefon had been applied to winter wheat grown on the lysimeters. At the sample time after harvest of the crop in the first year of the study, metabolite M04 (1,2,4-triazole) was found at 8.2% AR down to 20cm depth. In the aerobic route of degradation study using phenyl-labelled triadimenol, the metabolite likely to be immediately before M04 in the metabolic pathway, M03, was formed at a maximum of 3.08% AR. The metabolite formed from M03 by elimination of 1,2,4-triazole, M07, was formed at a maximum of 2.37% AR. These maximum levels did not coincide in the same soil. The maximum observed concentration of a particular metabolite will be governed by both its rate of formation and its rate of degradation. Thus the relatively low levels of metabolites either side of M04 in the metabolic pathway cannot necessarily be taken as being indicative of correspondingly low levels of M04 in soil. With respect to formation of M04, the notifier considers it to be a ‘minor’ metabolite, citing the lysimeter study mentioned above. Whilst it is correct that the one soil sampling time in the first year found M04 at <10% AR, the level of 8.2% AR might justify consideration in a groundwater assessment as required by Sanco/221/2000 – rev.10, ‘Guidance Document on the Assessment of the Relevance of Metabolites in Groundwater of Substances Regulated under Council Directive 91/414/EEC’. Two aerobic soil studies were conducted with M04. The first route of degradation study was conducted prior to GLP requirements, and the study guidelines were not specifically stated. The study is of limited use because of the failure to sample on day 0 of any of the incubations. However, useful supporting information can be obtained from the study. Comparison of the results of incubations in non-sterile and sterile soil seem to indicate that biotic degradation of M04 may not be the most important process in dissipation of this substance. As an example, at 90 DAT, M04 had declined to 7.9% AR in the non-sterile soil and 19.2% AR in the sterile soil. However at the same time point, unextracted residues accounted for 67.2% AR in the non-sterile soil and 75.9% in the sterile soil. This would suggest that the major route of dissipation of M04 would be incorporation into unextracted residues. However, it is recognised that mineralization did occur, with 24.2% AR as CO2 at 90 DAT in non-sterile soil. In another incubation in the same study, 51.5% AR as CO2 was produced at 90 DAT with 47.4% AR unextractable at the same time point. This would suggest that the balance between mineralization and incorporation into unextracted residues is dependent on soil type. Mineralisation in sterile soil was negligible. At a very exaggerated dose of 48 mg M04/kg, equivalent to 36 kg/ha of the metabolite assuming a soil bulk density of 1.5 g/cm3, mineralization was very low (1.1% AR at 60 DAT), which may indicate that M04 is toxic to soil microbes at such high concentrations. M04 produced a major metabolite, 1,2-dihydro-triazolone, in one of the two soils studied in the route of degradation study. The peak occurrence was 30.8% AR at 12 DAT. However, in the other soil, the maximum level was 3.1% AR. It was also noted that in the aerobic rate of degradation study on M04, the maximum amount of 1,2-dihydro-triazolone was 2.61%AR. Thus it is possible that the relatively high level of 30.8%AR is an outlier, although there is no obvious explanation as to why this result should occur ; an occurrence of 30.8% AR will be used in PECsoil calculation, although given the expectation that M04 will not be observed at 100%, the assumption of 30.8% AR for PECsoil calculation is very conservative. Triazole alanine (TA, max 3.6% AR) and triazole acetic acid (TAA, max 0.2% AR) were also detected as minor metabolites. The notifier proposed a route of degradation ofM04 which included a cyclic process involving M04 transformed to TA, TA transformed to TAA and TAA transformed to M04.

Transformation steps:
1. CC(C)(C)C(C(N1C=NC=N1)OC2=CC=C(C=C2)Cl)O => CC(C)(C(C(N1C=NC=N1)OC2=CC=C(C=C2)Cl)O)C(=O)O
2. CC(C)(C)C(C(N1C=NC=N1)OC2=CC=C(C=C2)Cl)O => CC(C)(C)C(=O)C(N1C=NC=N1)OC2=CC=C(C=C2)Cl; rule bt0002-3673 SMIRKS [H][#8:1][#6;A;!$(CCC(O)[O-]):2]([H])([#6:5])[#6,#8:6]>>[#6:5]-[#6:2](-[#6,#8:6])=[O:1]
3. CC(C)(C(C(N1C=NC=N1)OC2=CC=C(C=C2)Cl)O)C(=O)O => C1=C(C=CC(=C1)OC(C(C(=O)O)O)N2C=NC=N2)Cl
4. C1=C(C=CC(=C1)OC(C(C(=O)O)O)N2C=NC=N2)Cl => P-chloro-phenol (C1=C(C=CC(=C1)O)Cl); rule bt0023-3854 SMIRKS [H][#6;A;!$([#6]=[#8]):3]!@-[#8:2]!@-[#6;!$([#6]=[#8]):1]>>[#6:1]-[#8:2].[#6;A:3]=O
5. C1=C(C=CC(=C1)OC(C(C(=O)O)O)N2C=NC=N2)Cl => C1=NN(C=N1)C(C(C(=O)O)O)O
6. P-chloro-phenol (C1=C(C=CC(=C1)O)Cl) => CO2 (C(=O)=O)
7. C1=NN(C=N1)C(C(C(=O)O)O)O => C1=NN(C=N1)C(=O)C(C(=O)O)O
8. C1=NN(C=N1)C(C(C(=O)O)O)O => C(C(O)O)(C(=O)O)O
9. C1=NN(C=N1)C(C(C(=O)O)O)O => C1=NN(C=N1)C(C(=O)C(=O)O)O; rule bt0002-3673 SMIRKS [H][#8:1][#6;A;!$(CCC(O)[O-]):2]([H])([#6:5])[#6,#8:6]>>[#6:5]-[#6:2](-[#6,#8:6])=[O:1]
10. C1=NN(C=N1)C(=O)C(C(=O)O)O => 1,2,4 triazole (C1=NC=NN1)
11. C1=NN(C=N1)C(=O)C(C(=O)O)O => C1=NN(C=N1)C(=O)C(=O)O
12. C(C(O)O)(C(=O)O)O => C(=O)C(C(=O)O)O
13. C1=NN(C=N1)C(C(=O)C(=O)O)O => C1=NN(C=N1)C(C(=O)O)O; rule bt0082-2982 SMIRKS [#6:6]-[#6:5](=[O:7])-[#6](-[#8-:2])=O>>[#6:6]-[#6:5](-[#8-:2])=[O:7]
14. C1=NN(C=N1)C(C(=O)C(=O)O)O => 1,2,4 triazole (C1=NC=NN1); rule SMIRKS [!#8:5]~[#7:4](~[!#8:6])-[#6:3](-[#8:1]([H]))-[#6,#7:2]>>[!#8:5]~[#7:4]~[!#8:6].[#6,#7:2]-[#6:3]=[O:1]
15. 1,2,4 triazole (C1=NC=NN1) => Triazole alanine (C(C(C(=O)O)N)N1C=NC=N1)
16. 1,2,4 triazole (C1=NC=NN1) => CO2 (C(=O)=O)
17. C1=NN(C=N1)C(=O)C(=O)O => 1,2,4 triazole (C1=NC=NN1)
18. C(=O)C(C(=O)O)O => C(C(=O)O)(C(=O)O)O; rule bt0003-1196 SMIRKS [H][#6:1](-[#6:5])=[O:4]>>[#6:5]-[#6:1](-[#8-])=[O:4]
19. C1=NN(C=N1)C(C(=O)O)O => 1,2,4 triazole (C1=NC=NN1); rule SMIRKS [!#8:5]~[#7:4](~[!#8:6])-[#6:3](-[#8:1]([H]))-[#6,#7:2]>>[!#8:5]~[#7:4]~[!#8:6].[#6,#7:2]-[#6:3]=[O:1]
20. C1=NN(C=N1)C(C(=O)O)O => C1=NN(C=N1)CO
21. Triazole alanine (C(C(C(=O)O)N)N1C=NC=N1) => 1,2,4 triazole acetic-acid (C(C(=O)O)N1C=NC=N1)
22. C(C(=O)O)(C(=O)O)O => CO2 (C(=O)=O)
23. C1=NN(C=N1)CO => 1,2,4 triazole (C1=NC=NN1)